Organism: Arabidopsis thaliana
Source: AraCyc PMN 17

Reaction steps:
1. 2 superoxide + 2 H+ => hydrogen peroxide + dioxygen (EC 1.15.1.1)
   enzyme: superoxide dismutase (Fe), encoded by FSD3 (AT5G23310); evidence: PMID 9765550. Note: The cDNA encoding the iron-dependent superoxide dismutase (SOD) FSD3 has been isolated from Arabidopsis thaliana. FSD3 belongs to a small gene family in Arabidopsis with at least three iron-dependent SOD's. The FSD3 gene was the SOD that was lowest expressed in rosette leaves under standard 16-h-photoperiod growth conditions [PMID 9765550].
   enzyme: superoxide dismutase (Cu-Zn), encoded by CSD1 (AT1G08830); evidence: PMID 16126858, 9765550, 1731963, 10550898. Note: The cDNA encoding the copper/zinc-dependent superoxide dismutase (SOD) CSD1 has been isolated from Arabidopsis thaliana [PMID 1731963]. CSD1 belongs to a small gene family in Arabidopsis with at least three copper/zinc-dependent SOD's. Its molecular function (Cu/Zn-dependent SOD) could be confirmed in a non-denaturative PAGE assay and assigned to CSD1 by immunodetection of the corresponding antiserum. The CSD1 gene was expressed in rosette leaves under standard 16-h-photoperiod growth conditions to about 25% compared to CSD2 but increased upon ozone fumigation, UV-B exposure [PMID 9765550] and salicylic acid analogs [PMID 10550898], indicating that CSD1 could be a general stress-response enzyme. It has been demonstrated that a copper-chaperone (AtCCS, At1g12520) is crucial for the activation of all three Cu/Zn-dependent SOD's in Arabdiopsis (Chu et al. 2005 - 16126858).
   enzyme: superoxide dismutase (Fe), encoded by FSD2 (AT5G51100); evidence: PMID 9765550. Note: The cDNA encoding the iron-dependent superoxide dismutase (SOD) FSD2 has been isolated from Arabidopsis thaliana. FSD2 belongs to a small gene family in Arabidopsis with at least three iron-dependent SOD's. The FSD2 gene was expressed in rosette leaves of Arabidopsis and has been discussed to contribute to the adaptation of transient, photoproduced reactive oxygen species (ROS) fluctuations [PMID 9765550].
   enzyme: superoxide dismutase (Cu-Zn), encoded by CSD2 (AT2G28190); evidence: PMID 16126858, 9765550, 10550898. Note: The cDNA encoding the copper/zinc -dependent superoxide dismutase (SOD) CSD2 has been isolated from Arabidopsis thaliana. CSD2 belongs to a small gene family in Arabidopsis with at least three copper/zinc-dependent SOD's. Its molecular function (Cu/Zn-dependent SOD) could be confirmed in a non-denaturative PAGE assay and assigned to CSD2 by immunodetection of the corresponding antiserum. The CSD2 gene showed the highest expression in rosette leaves under standard 16-h-photoperiod growth conditions [PMID 9765550] and increased upon salicylic acid analogs [PMID 10550898]. It was discussed that CSD2 contributes to the adaptation to long-term changes in photoproduced reactive oxygen species (ROS). It has been demonstrated that a copper-chaperone (AtCCS, At1g12520) is crucial for the activation of all three Cu/Zn-dependent SOD's in Arabdiopsis [PMID 16126858].
   enzyme: superoxide dismutase (Mn), encoded by MSD1 (AT3G10920); evidence: PMID 9765550. Note: The cDNA encoding the mangan-dependent superoxide dismutase (SOD) MSD1 has been isolated from Arabidopsis thaliana. MSD1 belongs to a small gene family in Arabidopsis with at least seven SOD's. Its molecular function (Mn-dependent SOD) could be confirmed in a non-denaturative PAGE assay and assigned to MSD1 by immunodetection of the corresponding antiserum. The MSD1 gene was expressed in rosette leaves under standard 16-h-photoperiod growth conditions but was otherwise unresponsive to all environmental stimuli tested [PMID 9765550].
   enzyme: superoxide dismutase, encoded by AT4G00651, AT3G56350
   enzyme: superoxide dismutase (Cu-Zn), encoded by CSD3 (AT5G18100); evidence: PMID 16126858, 9765550. Note: The cDNA encoding the copper/zinc -dependent superoxide dismutase (SOD) CSD3 has been isolated from Arabidopsis thaliana. CSD3 belongs to a small gene family in Arabidopsis with at least three copper/zinc-dependent SOD's. The CSD3 gene was expressed in rosette leaves under standard 16-h-photoperiod growth conditions but only approximately 5% compared to CSD2 [PMID 9765550]. CSD3 was induced by high-light pulse, ozone fumigation and UV-B irradiation, indicating the role of this peroxisomal SOD to detoxify reactive oxygen species (ROS) that may be generated in this compartment. It has been demonstrated that a copper-chaperone (AtCCS, At1g12520) is crucial for the activation of all three Cu/Zn-dependent SOD's in Arabdiopsis [PMID 16126858].
   enzyme: superoxide dismutase (Fe), encoded by FSD1 (AT4G25100); evidence: PMID 9765550, 2263641. Note: The cDNA encoding the iron-dependent superoxide dismutase (SOD) FSD1 has been isolated from Arabidopsis thaliana. FSD1 belongs to a small gene family in Arabidopsis with at least three iron-dependent SOD's. Its molecular function could be confirmed by functional complementation of a mutant E. coli [PMID 2263641]. The FSD1 gene was the only SOD that was expressed due to diurnal oscillation and appears to be under circadian control accumulating in rosette leaves under standard 16-h-photoperiod growth conditions. It was discussed that FSD1 among other plastitic SOD's provides adaptation towards a number of different oxidative stresses and responds to diurnal-light-mediated reactive oxygen species (ROS) fluctuations [PMID 9765550].
2. 2 hydrogen peroxide => 2 H2O + dioxygen (EC 1.11.1.21, 1.11.1.6)
   enzyme: catalase peroxidase, encoded by AT1G47980, AT3G62730
3. hydrogen peroxide + Fe2+ => hydroxyl radical + OH- + Fe3+ (spontaneous)
   follows step 1
4. 2 glutathione + hydrogen peroxide => glutathione disulfide + 2 H2O (EC 1.11.1.9)
   enzyme: glutathione peroxidase, encoded by AT2G48150, AT2G31570, AT1G63460, AT2G43350, AT3G63080, AT1G21864, GSTF9 (AT2G30860), AT4G31870
   enzyme: glutathione peroxidase, encoded by GPX6 (AT4G11600); located in cytosol, mitochondrion; evidence: PMID 9511228, 14617062. Note: The cDNA encoding phospholipid hydroperoxide glutathione peroxidase (PHGPX) that catalyzes the reduction of hydroperoxides of phospholipids has been identified in Arabidopsis thaliana. The expression pattern of the gene under NaCl and Al/Fe stress was investigated. The 3 and 4.5 times higher expression, respectively was indicative for a response of the gene to oxidative stress [PMID 9511228]. The gene encodes mitochondrial and cytosolic isoforms by alternative initiation and is expressed throughout development in most tissues [PMID 14617062].
   follows step 1

Genes (25): FSD3, CSD1, FSD2, CSD2, MSD1, AT4G00651, CSD3, FSD1, AT3G56350, AT1G47980, AT3G62730, GPX4, GPX2, GPX8, GPX3, GPX5, AT1G21864, GSTF9, GPX6, GPX7, GSTF10, AT4G26820, CAT3, CAT2, CAT1

This is the pathway reactive oxygen species degradation

Identifier: DETOX1-PWY-1
Pathway class: Reactive Oxygen Specie Degradation
Sub-pathways: superoxide radicals degradation
